A mathematical model

Component membrane
  values: V = -80.6475 millivolt, Cm = 1 microF per cm2, Vmyo = 2.2826e-06 microlitre, VJSR = 1.2e-09 microlitre, VNSR = 2.098e-07 microlitre, Vss = 3.0734e-08 microlitre, Acap = 1.541e-05 cm2, Ko = 5400 micromolar, Nao = 140000 micromolar, Cao = 1000 micromolar, Clo = 132000 micromolar, Cli = 30000 micromolar, R = 8.314 joule per mole kelvin, T = 298 kelvin, F = 96.5 coulomb per millimole, stim_start = 20 millisecond, stim_end = 500000 millisecond, stim_period = 2000 millisecond, stim_duration = 0.5 millisecond, stim_amplitude = -80 picoA per picoF
  i_stim = {stim_amplitude if time >= stim_start and time <= stim_end and time - stim_start - floor((time - stim_start) / stim_period) * stim_period <= stim_duration; otherwise 0}
  d(V)/dtime = -(i_CaL + i_CaT + i_pCa + i_NaCa + i_Cab + i_Na + i_Nab + i_NaK + i_Kto_f + i_K1 + i_Ks + i_Kur + i_Kss + i_Kr + i_ClCa + i_stim)
Component calcium_concentration
  values: Cai = 0.2049 micromolar, Cass = 0.1867 micromolar, CaJSR = 705.542 micromolar, CaNSR = 703.306 micromolar, CMDN_tot = 25 micromolar, CSQN_tot = 15000 micromolar, Km_CMDN = 0.238 micromolar, Km_CSQN = 800 micromolar
  d(Cai)/dtime = Bi * (J_leak + J_xfer - (J_up + J_trpn))
  d(Cass)/dtime = Bss * (J_rel * VJSR / Vss - (J_xfer * Vmyo / Vss + (i_CaL + i_Cab + i_pCa + i_CaT - 2 * i_NaCa) * Acap * Cm / (2 * Vss * F)))
  d(CaJSR)/dtime = BJSR * (J_xfer - J_rel)
  d(CaNSR)/dtime = (J_up - J_leak) * Vmyo / VNSR - J_tr * VJSR / VNSR
  Bi = (1 + CMDN_tot * Km_CMDN / (Km_CMDN + Cai)^2)^(-1)
  Bss = (1 + CMDN_tot * Km_CMDN / (Km_CMDN + Cass)^2)^(-1)
  BJSR = (1 + CSQN_tot * Km_CSQN / (Km_CSQN + CaJSR)^2)^(-1)
Component calcium_fluxes
  values: k_plus_htrpn = 0.00237 per micromolar millisecond, k_minus_htrpn = 3.2e-05 per millisecond, k_plus_ltrpn = 0.0327 per micromolar millisecond, k_minus_ltrpn = 0.0196 per millisecond, P_RyR = 2.8603e-14, v1 = 0.45 per millisecond, tau_tr = 20 millisecond, v2 = 2.088e-05 per millisecond, tau_xfer = 8 millisecond, v3 = 0.09 micromolar per millisecond, Km_up = 0.5 micromolar
  J_rel = v1 * (P_O1 + P_O2) * (CaJSR - Cass) * P_RyR
  J_tr = (CaNSR - CaJSR) / tau_tr
  J_xfer = (Cass - Cai) / tau_xfer
  J_leak = v2 * (CaNSR - Cai)
  J_up = v3 * Cai^2 / (Km_up^2 + Cai^2)
  J_trpn = k_plus_htrpn * Cai * (HTRPN_tot - HTRPN_Ca) + k_plus_ltrpn * Cai * (LTRPN_tot - LTRPN_Ca) - (k_minus_htrpn * HTRPN_Ca + k_minus_ltrpn * LTRPN_Ca)
  d(P_RyR)/dtime = (-0.04) * P_RyR - 0.1 * i_CaL / i_CaL_max * exp((-(V - 5)^2) / 648)
Component calcium_buffering
  values: LTRPN_tot = 35 micromolar, HTRPN_tot = 70 micromolar, LTRPN_Ca = 8.922 micromolar, HTRPN_Ca = 66.0407 micromolar
  d(LTRPN_Ca)/dtime = k_plus_ltrpn * Cai * (LTRPN_tot - LTRPN_Ca) - k_minus_ltrpn * LTRPN_Ca
  d(HTRPN_Ca)/dtime = k_plus_htrpn * Cai * (HTRPN_tot - HTRPN_Ca) - k_minus_htrpn * HTRPN_Ca
Component ryanodine_receptors
  values: P_O1 = 0.0011, P_O2 = 2.9799e-08, P_C2 = 0.1003, k_plus_a = 0.00608 micromolar4 per millisecond, k_minus_a = 0.07125 per millisecond, k_plus_b = 0.00405 micromolar3 per millisecond, k_minus_b = 0.965 per millisecond, k_plus_c = 0.009 per millisecond, k_minus_c = 0.0008 per millisecond, m = 3, n = 4
  d(P_O1)/dtime = k_plus_a * Cass^n * P_C1 + k_minus_b * P_O2 + k_minus_c * P_C2 - (k_minus_a * P_O1 + k_plus_b * Cass^m * P_O1 + k_plus_c * P_O1)
  P_C1 = 1 - (P_C2 + P_O1 + P_O2)
  d(P_O2)/dtime = k_plus_b * Cass^m * P_O1 - k_minus_b * P_O2
  d(P_C2)/dtime = k_plus_c * P_O1 - k_minus_c * P_C2
Component L_type_calcium_current
  values: i_CaL_max = 7 picoA per picoF, E_CaL = 63 millivolt, g_CaL = 0.19019 milliS per microF, O = 4.4776e-12, C2 = 0.00016996, C3 = 1.1754e-08, C4 = 6.1239e-10, I1 = 1.545e-09, I2 = 6.4226e-08, I3 = 6.5201e-07, Kpcb = 0.0005 per millisecond, Kpc_max = 0.23324 per millisecond, Kpc_half = 20 micromolar
  i_CaL = g_CaL * O * (V - E_CaL)
  d(O)/dtime = alpha * C4 + Kpcb * I1 + 0.001 * (alpha * I2 - Kpcf * O) - (4 * beta * O + gamma * O)
  C1 = 1 - (O + C2 + C3 + C4 + I1 + I2 + I3)
  d(C2)/dtime = 4 * alpha * C1 + 2 * beta * C3 - (beta * C2 + 3 * alpha * C2)
  d(C3)/dtime = 3 * alpha * C2 + 3 * beta * C4 - (2 * beta * C3 + 2 * alpha * C3)
  d(C4)/dtime = 2 * alpha * C3 + 4 * beta * O + 0.01 * (4 * Kpcb * beta * I1 - alpha * gamma * C4) + 0.002 * (4 * beta * I2 - Kpcf * C4) + 4 * beta * Kpcb * I3 - (3 * beta * C4 + alpha * C4 + 1 * gamma * Kpcf * C4)
  d(I1)/dtime = gamma * O + 0.001 * (alpha * I3 - Kpcf * I1) + 0.01 * (alpha * gamma * C4 - 4 * beta * Kpcf * I1) - Kpcb * I1
  d(I2)/dtime = 0.001 * (Kpcf * O - alpha * I2) + Kpcb * I3 + 0.002 * (Kpcf * C4 - 4 * beta * I2) - gamma * I2
  d(I3)/dtime = 0.001 * (Kpcf * I1 - alpha * I3) + gamma * I2 + 1 * gamma * Kpcf * C4 - (4 * beta * Kpcb * I3 + Kpcb * I3)
  alpha = 0.4 * exp((V + 12) / 10) * (1 + 0.7 * exp((-(V + 40)^2) / 10) - 0.75 * exp((-(V + 20)^2) / 400)) / (1 + 0.12 * exp((V + 12) / 10))
  beta = 0.05 * exp((-(V + 12)) / 13)
  gamma = Kpc_max * Cass / (Kpc_half + Cass)
  Kpcf = 13 * (1 - exp((-(V + 14.5)^2) / 100))
Component T_type_calcium_current
  values: E_CaT = 50 millivolt, g_CaT = 0.055 milliS per microF
  i_CaT = g_CaT * b * g * (V - E_CaT)
Component T_type_calcium_current_b_gate
  values: b = 0.0047
  b_infinity = 1 / (1 + exp((-(V + 48)) / 6.1))
  tau_b = 0.1 + 5.4 / (1 + exp((V + 100) / 6.6))
  d(b)/dtime = (b_infinity - b) / tau_b
Component T_type_calcium_current_g_gate
  values: g = 0.902
  g_infinity = 1 / (1 + exp((V + 66) / 6.6))
  tau_g = 8 + 32 / (1 + exp((V + 65) / 5))
  d(g)/dtime = (g_infinity - g) / tau_g
Component calcium_pump_current
  values: i_pCa_max = 0.2 picoA per picoF, Km_pCa = 0.5 micromolar
  i_pCa = i_pCa_max * Cai^2 / (Km_pCa^2 + Cai^2)
Component sodium_calcium_exchange_current
  values: k_NaCa = 907.68 picoA per picoF, K_mNa = 87500 micromolar, K_mCa = 1380 micromolar, k_sat = 0.1, eta = 0.35
  i_NaCa = k_NaCa * 1 / (K_mNa^3 + Nao^3) * 1 / (K_mCa + Cao) * 1 / (1 + k_sat * exp((eta - 1) * V * F / (R * T))) * (exp(eta * V * F / (R * T)) * Nai^3 * Cao - exp((eta - 1) * V * F / (R * T)) * Nao^3 * Cai)
Component calcium_background_current
  values: g_Cab = 0.00025 milliS per microF
  i_Cab = g_Cab * (V - E_CaN)
  E_CaN = R * T / (2 * F) * ln(Cao / Cai)
Component sodium_concentration
  values: Nai = 21747 micromolar
  d(Nai)/dtime = (-(i_Na + i_Nab + 3 * i_NaK + 3 * i_NaCa)) * Acap * Cm / (Vmyo * F)
Component fast_sodium_current
  values: g_Na = 10 milliS per microF
  i_Na = g_Na * m^3 * h * j * (V - E_Na)
  E_Na = R * T / F * ln(Nao / Nai)
Component fast_sodium_current_m_gate
  values: m = 0.0032
  alpha_m = 0.32 * (V + 47.13) / (1 - exp((-0.1) * (V + 47.13)))
  beta_m = 0.08 * exp((-V) / 11)
  d(m)/dtime = alpha_m - (alpha_m + beta_m) * m
Component fast_sodium_current_h_gate
  values: h = 0.9606
  alpha_h = {0.135 * exp((80 + V) / (-6.8)) if V < -40; otherwise 0}
  beta_h = {3.56 * exp(0.079 * V) + 310000 * exp(0.35 * V) if V < -40; otherwise 1 / (0.13 * (1 + exp((V + 10.66) / (-11.1))))}
  d(h)/dtime = alpha_h - (alpha_h + beta_h) * h
Component fast_sodium_current_j_gate
  values: j = 0.9744
  alpha_j = {(-(127140 * exp(0.2444 * V) + 3.474e-05 * exp((-0.04391) * V))) * (V + 37.78) / (1 + exp(0.311 * (V + 79.23))) if V < -40; otherwise 0}
  beta_j = {0.1212 * exp((-0.01052) * V) / (1 + exp((-0.1378) * (V + 40.14))) if V < -40; otherwise 0.3 * exp((-2.535e-07) * V) / (1 + exp((-0.1) * (V + 32)))}
  d(j)/dtime = alpha_j - (alpha_j + beta_j) * j
Component sodium_background_current
  values: g_Nab = 0.0026 milliS per microF
  i_Nab = g_Nab * (V - E_Na)
Component potassium_concentration
  values: Ki = 136450 micromolar
  d(Ki)/dtime = (-(i_Kto_f + i_K1 + i_Ks + i_Kss + i_Kur + i_Kr - 2 * i_NaK)) * Acap * Cm / (Vmyo * F)
Component fast_transient_outward_potassium_current
  values: g_Kto_f = 0.1017 milliS per microF, ato_f = 0.0032, ito_f = 0.753
  i_Kto_f = g_Kto_f * ato_f^6.5 * ito_f * (V - E_K)
  E_K = R * T / F * ln(Ko / Ki)
  d(ato_f)/dtime = alpha_a * (1 - ato_f) - beta_a * ato_f
  d(ito_f)/dtime = (ito_f_infinity - ito_f) / tau_ito_f
  ito_f_infinity = alpha_i / (alpha_i + beta_i)
  tau_ito_f = 1 / (0.000152 * exp((-(V + 13.5)) / 7) / (0.067083 * exp((-(V + 33.5)) / 7) + 1) + 0.00095 * exp((V + 33.5) / 7) / (0.051335 * exp((V + 33.5) / 7) + 1))
  alpha_a = 0.18064 * exp(0.03577 * (V + 30))
  beta_a = 0.3956 * exp((-0.06237) * (V + 30))
  alpha_i = 0.000152 * exp((-(V - 3.81)) / 15.75) / (0.0067083 * exp((-(V + 132.05)) / 15.75) + 1)
  beta_i = 0.00095 * exp((V + 132.05) / 15.75) / (0.051335 * exp((V + 132.05) / 15.75) + 1)
Component ultra_rapidly_activating_delayed_rectifier_potassium_current
  values: g_Kur = 0.0048 milliS per microF, aur = 0.00052471, iur = 0.9866
  i_Kur = g_Kur * aur * iur * (V - E_K)
  d(aur)/dtime = (ass - aur) / tau_aur
  d(iur)/dtime = (iss - iur) / tau_iur
  ass = 1 / (1 + exp((-(V + 22.5)) / 7.7))
  tau_aur = 0.493 * exp((-0.0629) * V) + 2.058
  iss = 1 / (1 + exp((V + 45.2) / 5.7))
  tau_iur = 1200 - 170 / (1 + exp((V + 45.2) / 5.7))
Component non_inactivating_steady_state_potassium_current
  values: g_Kss = 0.015 milliS per microF, aKss = 0.85
  i_Kss = g_Kss * aKss * (V - E_K)
  d(aKss)/dtime = (ass - aKss) / tau_Kss
  tau_Kss = 39.3 * exp((-0.0862) * V) + 13.17
Component time_independent_potassium_current
  values: g_K1 = 0.235 milliS per microF
  i_K1 = g_K1 * Ko / (Ko + 210) * (V - E_K) / (1 + exp(0.0896 * (V - E_K)))
Component slow_delayed_rectifier_potassium_current
  values: g_Ks = 0.046 milliS per microF, nKs = 0.0026
  i_Ks = g_Ks * nKs^2 * (V - E_K)
  d(nKs)/dtime = alpha_n * (1 - nKs) - beta_n * nKs
  alpha_n = 4.81333e-06 * (V + 26.5) / (1 - exp((-0.128) * (V + 26.5)))
  beta_n = 9.53333e-05 * exp((-0.038) * (V + 26.5))
Component rapid_delayed_rectifier_potassium_current
  values: g_Kr = 1.17 milliS per microF, O_K = 0.0021, C_K1 = 0.0011, C_K2 = 0.00083641, I_K = 0.00043522, kb = 0.036778 per millisecond, kf = 0.023761 per millisecond
  i_Kr = g_Kr * O_K * (V - E_K)
  C_K0 = 1 - (C_K1 + C_K2 + O_K + I_K)
  d(C_K2)/dtime = kf * C_K1 + beta_a1 * O_K - (kb * C_K2 + alpha_a1 * C_K2)
  d(C_K1)/dtime = alpha_a0 * C_K0 + kb * C_K2 - (beta_a0 * C_K1 + kf * C_K1)
  d(O_K)/dtime = alpha_a1 * C_K2 + beta_i * I_K - (beta_a1 * O_K + alpha_i * O_K)
  d(I_K)/dtime = alpha_i * O_K - beta_i * I_K
  alpha_a0 = 0.022348 * exp(0.01176 * V)
  beta_a0 = 0.047002 * exp((-0.0631) * V)
  alpha_a1 = 0.013733 * exp(0.038198 * V)
  beta_a1 = 6.89e-05 * exp((-0.04178) * V)
  alpha_i = 0.090821 * exp(0.023391 * (V + 5))
  beta_i = 0.006497 * exp((-0.03268) * (V + 5))
Component sodium_potassium_pump_current
  values: i_NaK_max = 0.88 picoA per picoF, Km_Nai = 21000 micromolar, Km_Ko = 1500 micromolar
  i_NaK = i_NaK_max * f_NaK * 1 / (1 + (Km_Nai / Nai)^1.5) * Ko / (Ko + Km_Ko)
  f_NaK = 1 / (1 + 0.1245 * exp((-0.1) * V * F / (R * T)) + 0.0365 * sigma * exp((-V) * F / (R * T)))
  sigma = 1 / 7 * (exp(Nao / 67300) - 1)
Component calcium_activated_chloride_current
  values: P_ClCa = 2.74e-07 cm per second, Km_Cl = 4 micromolar, n_ClCa = 3
  f_ClCa = (Cass / (Km_Cl + Cass))^n_ClCa
  i_ClCa = 1 * P_ClCa * f_ClCa * V * F^2 / (R * T) * (Clo * exp(V * F / (R * T)) - Cli) / (exp(V * F / (R * T)) - 1)

This is Mathematical model of the neonatal mouse ventricular action potential (CellML model, repository ModelEngineering/ExplorerSB).

Publication: PMID 18408122

This CellML model is known to run in OpenCell and COR to recreate the published results. The units have been checked and are consistent.
ABSTRACT: Therapies for heart disease are based largely on our understanding of the adult myocardium. The dramatic differences in action potential (AP) shape between neonatal and adult cardiac myocytes, however, indicate that a different set of molecular interactions in neonatal myocytes necessitates different treatment for newborns. Computational modeling is useful for synthesizing data to determine how interactions between components lead to systems-level behavior, but this technique has not been used extensively to study neonatal heart cell function. We created a mathematical model of the neonatal (day 1) mouse myocyte by modifying, on the basis of experimental data, the densities and/or formulations of ion transport mechanisms in an adult cell model. The new model reproduces the characteristic AP shape of neonatal cells, with a brief plateau phase and longer duration than the adult (action potential duration at 80% repolarization = 60.1 vs. 12.6 ms). The simulation results are consistent with experimental data, including 1) decreased density and altered inactivation of transient outward K+ currents, 2) increased delayed rectifier K+ currents, 3) Ca2+ entry through T-type as well as L-type Ca2+ channels, 4) increased Ca2+ influx through Na+/Ca2+ exchange, and 5) Ca2+ transients resulting from transmembrane Ca2+ entry rather than release from the sarcoplasmic reticulum (SR). Simulations performed with the model generated novel predictions, including increased SR Ca2+ leak and elevated intracellular Na+ concentration in neonatal compared with adult myocytes. This new model can therefore be used for testing hypotheses and obtaining a better quantitative understanding of differences between neonatal and adult physiology.
The original paper reference is cited below:
Mathematical model of the neonatal mouse ventricular action potential, Linda J. Wang and Eric A. Sobie, 2008,American Journal of Physiology: Heart and Circulatory Physiology, 294, H2565-H2575. PubMed ID: 18408122